# sulfhydrogenase subunit alpha
KEGG ortholog K17993
Symbol: hydA
EC: 1.12.1.3, 1.12.1.5

Reactions catalysed
* Hydrogen + Polysulfide(n) <=> Hydrogen sulfide + Polysulfide(n-1) (R10390)

Pathways
* Sulfur metabolism (map00920)
* Microbial metabolism in diverse environments (map01120)
